LINC02842 (Homo sapiens): relations recorded in Comparative Toxicogenomics Database

LINC02842 is affected by S-(1,2-dichlorovinyl)-L-cysteine [PMID 35811015]; lipopolysaccharide [PMID 35811015].